IDE (Homo sapiens): relations recorded in Comparative Toxicogenomics Database
This database curates links between chemicals and genes. Its gene-to-gene pairs are inferred by rule, often only because both genes are linked to the same chemical, so the cited papers may not show a direct effect.

IDE changes the state of IAPP.
IDE has its expression controlled by FGF2 [PMID 37664457]; INS.
IDE is affected by (-)-epigallocatechin 3-gallate [PMID 22079256]; 1-chloro-2,4-dinitrobenzene; 17beta-hydroxy-17-methylestra-4,9,11-trien-3-one [PMID 17152098]; 2,2',4,4'-Tetrabromodiphenyl ether [PMID 31675489]; 2,3,7,8-tetrachlorodibenzodioxine [PMID 20044593]; 2,4-dibromophenyl 2,4,6-tribromophenyl ether [PMID 31675489]; 3,3',5,5'-tetrabromobisphenol A [PMID 31675489]; 3-(3,4-dihydroxyphenyl)propanoic acid; 5-aza-2'-deoxycytidine [PMID 23300844]; Arsenic [PMID 32525701]; Copper [PMID 24719342]; DDT [PMID 25720399]; GW 9662 [PMID 21765445]; Lactic Acid [PMID 30851411]; N(alpha)-methyl-L-tryptophan [PMID 31054353]; Rosiglitazone [PMID 21765445]; Zinc deficiency [PMID 24719342]; all-trans-retinoic acid [PMID 33167477]; aristolochic acid A [PMID 33212167]; atrazine [PMID 22378314]; benzo[a]pyrene [PMID 27901495]; bisphenol A [PMID 31601247, 31675489, 34186270, 37567409]; bortezomib [PMID 20977926]; cadmium atom [PMID 35301059]; cannabidiol [PMID 28025562].
IDE is affected by cisplatin [PMID 23300844]; cyclosporin A [PMID 20106945, 25562108]; ivermectin [PMID 32959892]; metformin [PMID 36764371]; potassium chromate [PMID 22079256]; rotenone [PMID 33512557]; scopolin; sunitinib [PMID 31533062]; testosterone [PMID 33359661]; thifluzamide [PMID 33512557]; tunicamycin [PMID 22378314]; urethane [PMID 28818685]; valproic acid [PMID 25979313, 29154799]; vanillic acid [PMID 36764371].